Retrograde signals from mitochondria reprogramme skoto-morphogenesis in Arabidopsis thaliana via alternative oxidase 1a
Retrograde signals from mitochondria reprogramme skoto-morphogenesis in Arabidopsis thaliana via alternative oxidase 1a. Livia Merendino, et al. Philos Trans R Soc Lond B Biol Sci. 2020 Jun 22;375(1801):20190567. PMC7209964, F5

Scheme of the proposed functional link between the respiratory chain capacities (KCN-sensitive and AOX-dependent) and the skoto-morphogenic programme. In mitochondria, the KCN-sensitive transport of electrons (ETC) from NADH is used for O2 reduction and ATP production. Only a limited fraction of electrons is diverted to the AOX enzyme for reduction of O2 without concomitant ATP production. In etiolated rpoTmp, rug3, atphb3 or KCN-treated WT plants, the KCN-sensitive electron flux is strongly decreased, inducing a strong dysfunctional stress (indicated in red). This stress activates the canonical (ANAC017-dependent) mitochondrial retrograde pathway which activates AOX1a expression. It may be supported by yet unknown factors (represented by a yellow oval with question mark). Additional AOX regulation by dysfunctional stress at the level of protein accumulation and modification might be possible (thick black arrow). As ultimate effect the capacity of the AOX-dependent chain is upregulated and more electrons can be diverted by this pathway, releasing the stress (indicated in green). The dysfunctional stress in combination with the highly increased AOX capacity, however, sends a signal via an unknown transmitter (represented by a grey circle with question mark) that triggers the formation of the triple-like response (or parts of it). (Online version in colour.)
